Pathway figure: Metabolic therapy and bioenergetic analysis: The missing piece of the puzzle
Paper: Metabolic therapy and bioenergetic analysis: The missing piece of the puzzle. Tomás Duraj, et al. Mol Metab. 2021 Dec;54:101389. PMC8637646, F2
Text mining of the figure suggests these Homo sapiens genes: MTOR, TIGAR, PTEN, AR, MYC, IDH1, NRF1, TAM, IDH2, SLC38A1, SLC7A5
Text mining of the figure suggests these Mus musculus genes: mct1, Mtor, Tigar, Pten, Ar, ras, Myc, pk, Idh1, Nrf1, Idh2, Slc38a1, Slc7a5

Caption: Tumoral bioenergetic metabolism at a glance. Glucose enters transformed cells via GLUT family transporters and undergoes glycolysis, converted into pyruvate (yielding 2 net ATP). Cancer cells preferentially divert pyruvate to lactate (SLP), regardless of the presence of oxygen (aerobic glycolysis or Warburg effect); an estimated 10% of pyruvate goes toward biosynthesis, and OXPHOS is variable, depending on mitochondrial dysfunction. Oxygen consuming, mitochondrially defective cancer cells can utilize glucose-derived pyruvate, glutamine, and fatty acids to drive TCA cycle intermediaries, but ATP-generation capacity through the ETC is impaired to a substantial degree. In conditions of glucose and glutamine deprivation, recycling of ancillary substrates could aid in ATP generation, including fatty acids/ketone bodies, lactate, amino acids and autophagic processes. Metabolic reprogramming involves the interconnected regulation of glycolysis, glutaminolysis and mitochondrial metabolism. Prominent regulators are P53 (glycolysis/OXPHOS), CMYC (glycolysis, glutaminolysis and lipid synthesis), KRAS (glycolysis, glutaminolysis), PI3K/AKT (glycolysis), AMPK (nutrient stress), HIF-1 (glycolysis, global metabolic rewiring), peroxisome proliferator-activated receptors (PPARs) and PPARγ coactivator-1α (PGC-1α) (FAO), forkead box O family (FOXO) (OXPHOS). The combination of preexisting oncogenic lesions and metabolic fluxes, along with tumoral milieu, is likely to govern metabolic flexibility of each individual cell. Abbreviations: PPP (Pentose phosphate pathway), SLP (substrate level phosphorylation), OXPHOS (oxidative phosphorylation), ROS (reactive oxygen species).
